iLF82_1304: Murein Recycling
Organism: Escherichia coli LF82
37 reactions and 28 genes.

1. Murein L,D-endopeptidase (murein5px3p) (periplasm)
   H2O + Two disacharide linked murein units, pentapeptide corsslinked tripeptide (A2pm->A2pm) (middle of chain) => Two linked disacharide pentapeptide and tripeptide murein units (uncrosslinked, middle of chain)  (periplasm)

2. Murein D,D-endopeptidase (murein3px4p) (periplasm)
   H2O + Two disacharide linked murein units, tripeptide crosslinked tetrapeptide (A2pm->D-ala) (middle of chain) => Two linked disacharide tetrapeptide and tripeptide murein units (uncrosslinked, middle of chain)  (periplasm)
   Genes: dacB [LF82_0430] or mepA [LF82_1316] or pbpG [LF82_1600]

3. Murein lytic transglycosylase (murein4p3p) (periplasm)
   Two linked disacharide tetrapeptide and tripeptide murein units (uncrosslinked, middle of chain) => N-Acetyl-D-glucosamine(anhydrous)N-Acetylmuramyl-tripeptide + N-Acetyl-D-glucosamine(anhydrous)N-Acetylmuramyl-tetrapeptide  (periplasm)
   Genes: emtA [LF82_0560] or yfhD [LF82_3102] or mltC [LF82_1357] or slt [LF82_2137] or mltA [LF82_1355] or mltB [LF82_1356]

4. N-Acetyl-D-glucosamine(anhydrous)N-Acetylmuramyl-tripeptide amidase (periplasm)
   N-Acetyl-D-glucosamine(anhydrous)N-Acetylmuramyl-tripeptide + H2O => L-alanine-D-glutamate-meso-2,6-diaminoheptanedioate + N-Acetyl-D-glucosamine(anhydrous)N-Acetylmuramic acid  (periplasm)
   Genes: amiA [LF82_0081] or amiC [LF82_0083] or amiB [LF82_0082]

5. Tripeptide (LalaDgluMdap) transport via ABC system (periplasm)
   L-alanine-D-glutamate-meso-2,6-diaminoheptanedioate [periplasm] + ATP [cytosol] + H2O [cytosol] => L-alanine-D-glutamate-meso-2,6-diaminoheptanedioate [cytosol] + ADP [cytosol] + H+ [cytosol] + Phosphate [cytosol]
   Genes: mppA [LF82_1384] and oppB [LF82_1571] and oppC [LF82_1572] and oppD [LF82_1573] and oppF [LF82_1574]

6. L-alanyl-gamma-D-glutamyl-meso-diaminopimelate hydrolase
   L-alanine-D-glutamate-meso-2,6-diaminoheptanedioate + H2O => Meso-2,6-Diaminoheptanedioate + L-alanine-D-glutamate  (cytosol)
   Genes: mpaA [LF82_1382]

7. L-alanyl-gamma-glutamate epimerase, EC 5.1.1.20
   L-alanine-D-glutamate <=> L-alanine-L-glutamate  (cytosol)
   Genes: ycjG [LF82_2768]

8. L-alanyl-gamma-L-glutamate peptidase, EC 3.4.13.18
   L-alanine-L-glutamate + H2O => L-Alanine + L-Glutamate  (cytosol)
   Genes: pepD [LF82_1613]

9. UDP-N-acetylmuramate:L-alanyl-gamma-D-glutamyl-meso-diaminopimelate ligase
   L-alanine-D-glutamate-meso-2,6-diaminoheptanedioate + ATP + UDP-N-acetylmuramate => ADP + H+ + Phosphate + UDP-N-acetylmuramoyl-L-alanyl-D-gamma-glutamyl-meso-2,6-diaminopimelate  (cytosol)
   Genes: mpl [LF82_1383]

10. GlcNAc-anhMurNAc transport in via proton symport (periplasm)
   N-Acetyl-D-glucosamine(anhydrous)N-Acetylmuramic acid [periplasm] + H+ [periplasm] => N-Acetyl-D-glucosamine(anhydrous)N-Acetylmuramic acid [cytosol] + H+ [cytosol]
   Genes: ampG [LF82_0088]

11. N-Acetyl-D-glucosamine(anhydrous)N-Acetylmuramyl beta -1,4-N-acetylglucosaminidase
   N-Acetyl-D-glucosamine(anhydrous)N-Acetylmuramic acid + H2O => N-Acetyl-D-glucosamine + 1,6-anhydrous-N-Acetylmuramate  (cytosol)
   Genes: nagZ [LF82_1445]

12. N-acetylglucosamine kinase, EC 2.7.1.59
   N-Acetyl-D-glucosamine + ATP => N-Acetyl-D-glucosamine 6-phosphate + ADP + H+  (cytosol)
   Genes: nagK [LF82_1444]

13. 1,6-anhydrous-N-Acetylmuramate kinase
   1,6-anhydrous-N-Acetylmuramate + ATP + H2O => N-acetylmuramate 6-phosphate + ADP + H+  (cytosol)
   Genes: anmK [LF82_0092]

14. GlcNAc-anhMurNAc tripeptide transport in via proton symport (periplasm)
   N-Acetyl-D-glucosamine(anhydrous)N-Acetylmuramyl-tripeptide [periplasm] + H+ [periplasm] => N-Acetyl-D-glucosamine(anhydrous)N-Acetylmuramyl-tripeptide [cytosol] + H+ [cytosol]
   Genes: ampG [LF82_0088]

15. N-Acetyl-D-glucosamine(anhydrous)N-Acetylmuramyl-tripeptide amidase
   N-Acetyl-D-glucosamine(anhydrous)N-Acetylmuramyl-tripeptide + H2O => L-alanine-D-glutamate-meso-2,6-diaminoheptanedioate + N-Acetyl-D-glucosamine(anhydrous)N-Acetylmuramic acid  (cytosol)
   Genes: ampD [LF82_0086]

16. N-Acetyl-D-glucosamine(anhydrous)N-Acetylmuramyl-tripeptide beta -1,4-N-acetylglucosaminidase
   N-Acetyl-D-glucosamine(anhydrous)N-Acetylmuramyl-tripeptide + H2O => N-Acetyl-D-glucosamine + 1,6-anhydrous-N-Acetylmuramyl-tripeptide  (cytosol)
   Genes: nagZ [LF82_1445]

17. Anhydrous-N-Acetylmuramyl-tripeptide amidase
   1,6-anhydrous-N-Acetylmuramyl-tripeptide + H2O => L-alanine-D-glutamate-meso-2,6-diaminoheptanedioate + 1,6-anhydrous-N-Acetylmuramate  (cytosol)
   Genes: ampD [LF82_0086]

18. N-Acetyl-D-glucosamine(anhydrous)N-Acetylmuramyl-tetrapeptide amidase (periplasm)
   N-Acetyl-D-glucosamine(anhydrous)N-Acetylmuramyl-tetrapeptide + H2O => L-alanine-D-glutamate-meso-2,6-diaminoheptanedioate-D-alanine + N-Acetyl-D-glucosamine(anhydrous)N-Acetylmuramic acid  (periplasm)
   Genes: amiA [LF82_0081] or amiC [LF82_0083] or amiB [LF82_0082]

19. Tetrapeptide L,D-carboxypeptidase (periplasm)
   L-alanine-D-glutamate-meso-2,6-diaminoheptanedioate-D-alanine + H2O => L-alanine-D-glutamate-meso-2,6-diaminoheptanedioate + D-Alanine  (periplasm)

20. Tetrapeptide (LalaDgluMdapDala) transport via ABC system (periplasm)
   L-alanine-D-glutamate-meso-2,6-diaminoheptanedioate-D-alanine [periplasm] + ATP [cytosol] + H2O [cytosol] => L-alanine-D-glutamate-meso-2,6-diaminoheptanedioate-D-alanine [cytosol] + ADP [cytosol] + H+ [cytosol] + Phosphate [cytosol]
   Genes: oppA [LF82_1570] and oppB [LF82_1571] and oppC [LF82_1572] and oppD [LF82_1573] and oppF [LF82_1574]

21. Tetrapeptide L,D-carboxypeptidase
   L-alanine-D-glutamate-meso-2,6-diaminoheptanedioate-D-alanine + H2O => L-alanine-D-glutamate-meso-2,6-diaminoheptanedioate + D-Alanine  (cytosol)
   Genes: ldcA [LF82_1171]

22. UDP-N-acetylmuramate:L-alanyl-gamma-D-glutamyl-meso-diaminopimelate-D-alanine ligase
   L-alanine-D-glutamate-meso-2,6-diaminoheptanedioate-D-alanine + ATP + UDP-N-acetylmuramate => ADP + H+ + Phosphate + UDP-N-acetylmuramoyl-L-alanyl-D-gamma-glutamyl-meso-2,6-diaminopimelate-D-alanine  (cytosol)
   Genes: mpl [LF82_1383]

23. UDP-N-acetylmuramoyl-L-alanyl-D-gamma-glutamyl-meso-2,6-diaminopimelate-D-alanine L,D-carboxypeptidase
   H2O + UDP-N-acetylmuramoyl-L-alanyl-D-gamma-glutamyl-meso-2,6-diaminopimelate-D-alanine => D-Alanine + UDP-N-acetylmuramoyl-L-alanyl-D-gamma-glutamyl-meso-2,6-diaminopimelate  (cytosol)
   Genes: ldcA [LF82_1171]

24. N-Acetyl-D-glucosamine(anhydrous)N-Acetylmuramyl-tetrapeptide L,D-carboxypeptidase (periplasmic)
   N-Acetyl-D-glucosamine(anhydrous)N-Acetylmuramyl-tetrapeptide + H2O => D-Alanine + N-Acetyl-D-glucosamine(anhydrous)N-Acetylmuramyl-tripeptide  (periplasm)

25. GlcNAc-anhMurNAc tetrapeptide transport in via proton symport (periplasm)
   N-Acetyl-D-glucosamine(anhydrous)N-Acetylmuramyl-tetrapeptide [periplasm] + H+ [periplasm] => N-Acetyl-D-glucosamine(anhydrous)N-Acetylmuramyl-tetrapeptide [cytosol] + H+ [cytosol]
   Genes: ampG [LF82_0088]

26. N-Acetyl-D-glucosamine(anhydrous)N-Acetylmuramyl-tetrapeptide amidase
   N-Acetyl-D-glucosamine(anhydrous)N-Acetylmuramyl-tetrapeptide + H2O => L-alanine-D-glutamate-meso-2,6-diaminoheptanedioate-D-alanine + N-Acetyl-D-glucosamine(anhydrous)N-Acetylmuramic acid  (cytosol)
   Genes: ampD [LF82_0086]

27. N-Acetyl-D-glucosamine(anhydrous)N-Acetylmuramyl-tetrapeptide L,D-carboxypeptidase
   N-Acetyl-D-glucosamine(anhydrous)N-Acetylmuramyl-tetrapeptide + H2O => D-Alanine + N-Acetyl-D-glucosamine(anhydrous)N-Acetylmuramyl-tripeptide  (cytosol)
   Genes: ldcA [LF82_1171]

28. N-Acetyl-D-glucosamine(anhydrous)N-Acetylmuramyl-tetrapeptide beta -1,4-N-acetylglucosaminidase
   N-Acetyl-D-glucosamine(anhydrous)N-Acetylmuramyl-tetrapeptide + H2O => N-Acetyl-D-glucosamine + 1,6-anhydrous-N-Acetylmuramyl-tetrapeptide  (cytosol)
   Genes: nagZ [LF82_1445]

29. Anhydrous-N-Acetylmuramyl-tetrapeptide amidase
   1,6-anhydrous-N-Acetylmuramyl-tetrapeptide + H2O => L-alanine-D-glutamate-meso-2,6-diaminoheptanedioate-D-alanine + 1,6-anhydrous-N-Acetylmuramate  (cytosol)
   Genes: ampD [LF82_0086]

30. Anhydrous-N-Acetylmuramyl-tetrapeptide L,D-carboxypeptidase
   1,6-anhydrous-N-Acetylmuramyl-tetrapeptide + H2O => D-Alanine + 1,6-anhydrous-N-Acetylmuramyl-tripeptide  (cytosol)
   Genes: ldcA [LF82_1171]

31. Murein D,D-endopeptidase (murein5px4p) (periplasm)
   H2O + Two disacharide linked murein units, pentapeptide crosslinked tetrapeptide (A2pm->D-ala) (middle of chain) => Two linked disacharide pentapeptide and tetrapeptide murein units (uncrosslinked, middle of chain)  (periplasm)
   Genes: dacB [LF82_0430] or mepA [LF82_1316] or pbpG [LF82_1600]

32. Murein D,D-endopeptidase (murein4px4px4p) (periplasm)
   H2O + Three disacharide linked murein units (tetrapeptide crosslinked tetrapeptide (A2pm->D-ala) & tetrapeptide corsslinked tetrapeptide (A2pm->D-ala)) (middle of chain) => Three disacharide linked murein units (tetrapeptide crosslinked tetrapeptide (A2pm->D-ala), one uncrosslinked tetrapaptide) (middle of chain)  (periplasm)
   Genes: dacB [LF82_0430] or mepA [LF82_1316] or pbpG [LF82_1600]

33. Murein lytic transglycosylase (murein4px4p4p) (periplasm)
   Three disacharide linked murein units (tetrapeptide crosslinked tetrapeptide (A2pm->D-ala), one uncrosslinked tetrapaptide) (middle of chain) => N-Acetyl-D-glucosamine(anhydrous)N-Acetylmuramyl-tetrapeptide + Two disacharide linked murein units, tetrapeptide corsslinked tetrapeptide (A2pm->D-ala) (middle of chain)  (periplasm)
   Genes: mltB [LF82_1356] or emtA [LF82_0560] or mltC [LF82_1357] or yfhD [LF82_3102] or slt [LF82_2137] or mltA [LF82_1355]

34. Murein D,D-endopeptidase (murein4px4p) (periplasm)
   H2O + Two disacharide linked murein units, tetrapeptide corsslinked tetrapeptide (A2pm->D-ala) (middle of chain) => Two linked disacharide tetrapeptide murein units (uncrosslinked, middle of chain)  (periplasm)
   Genes: dacB [LF82_0430] or mepA [LF82_1316] or pbpG [LF82_1600]

35. Murein lytic transglycosylase (murein4p4p) (periplasm)
   Two linked disacharide tetrapeptide murein units (uncrosslinked, middle of chain) => 2 N-Acetyl-D-glucosamine(anhydrous)N-Acetylmuramyl-tetrapeptide  (periplasm)
   Genes: yfhD [LF82_3102] or mltC [LF82_1357] or slt [LF82_2137] or mltA [LF82_1355] or mltB [LF82_1356] or emtA [LF82_0560]

36. Murein L,D-endopeptidase (murein3px3p) (periplasm)
   H2O + Two disacharide linked murein units, tripeptide crosslinked tripeptide (A2pm->A2pm) (middle of chain) => Two linked disacharide tripeptide murein units (uncrosslinked, middle of chain)  (periplasm)

37. Murein lytic transglycosylase (murein3p3p) (periplasm)
   Two linked disacharide tripeptide murein units (uncrosslinked, middle of chain) => 2 N-Acetyl-D-glucosamine(anhydrous)N-Acetylmuramyl-tripeptide  (periplasm)
   Genes: emtA [LF82_0560] or mltC [LF82_1357] or yfhD [LF82_3102] or slt [LF82_2137] or mltA [LF82_1355] or mltB [LF82_1356]